Vitamin A metabolic pathway
Nutrition, genetic variation and male fertility. Shelley M. Vanderhout, et al. Transl Androl Urol. 2021 Mar;10(3):1410-1431. PMC8039611, Figure 1

Vitamin A metabolic pathway. Beta-carotene mono-oxygenase 1 (BCMO1) converts circulating beta-carotene to retinal (aldehyde), the aldehyde form is then converted into retinoic acid. Retinoic acid induces STRA8 and REC8 expression, which aids in spermatogenesis.

Text mining of the figure suggests these Homo sapiens genes: BCO1, STRA8, REC8, CYP26A1
